Relations between molecules in a Homo sapiens pathway from INOH.
Pathway Commons derived these pairs by rule from the database's reactions. Any PMIDs belong to those reactions, and may not test the pair. Where INOH names a whole class, such as kinases, every member is listed, tested or not.

- Each of UDP-D-glucose, UTP, alpha-D-glucose 1-phosphate is consumed under control of UGP2.
- UDP-D-glucose is used to produce UTP [PMID 17478001]; alpha-D-glucose 1-phosphate.
- Each of UTP, alpha-D-glucose 1-phosphate is used to produce UDP-D-glucose.
- UGP2 controls production of UDP-D-glucose, UTP, alpha-D-glucose 1-phosphate.
- UDP-D-glucose reacts with Diphosphate.
- Diphosphate reacts with UDP-D-glucose.
- UTP reacts with alpha-D-glucose 1-phosphate.

Genes (1): UGP2
Small molecules (4): Diphosphate; UDP-D-glucose; UTP; alpha-D-glucose 1-phosphate

Pathway: UTP + D-Glucose 1-phosphate = Pyrophosphate + UDP-D-glucose ( Glycolysis and Gluconeogenesis )